References for The Alpha,Gamma-Cycic Peptide (AGCP) Family (TC 1.D.60)

Rodríguez-Vázquez, N., M. Amorín, I. Alfonso, and J.R. Granja. (2016). Anion Recognition and Induced Self-Assembly of an α,γ-Cyclic Peptide To Form Spherical Clusters. Angew Chem Int Ed Engl 55: 4504-4508.